UDP-N-acetyl-alpha-D-glucosamine biosynthesis in Syntrophotalea carbinolica (strain DSM 2380 / NBRC 103641 / GraBd1) (Pelobacter carbinolicus)

Class: Nucleotide-sugar biosynthesis

Sub-pathway: N-acetyl-alpha-D-glucosamine 1-phosphate from alpha-D-glucosamine 6-phosphate (route II)
Step 2 of 2: Bifunctional protein GlmU, gene glmU (Pcar_2934), UniProt Q3A0D8, EC 2.7.7.23, 2.3.1.157
  alpha-D-glucosamine 1-phosphate + acetyl-CoA = N-acetyl-alpha-D-glucosamine 1-phosphate + CoA + H(+) [RHEA:13725]
  N-acetyl-alpha-D-glucosamine 1-phosphate + UTP + H(+) = UDP-N-acetyl-alpha-D-glucosamine + diphosphate [RHEA:13509]
  Cofactors: Mg(2+)
  Location: Cytoplasm
  Function: Catalyzes the last two sequential reactions in the de novo biosynthetic pathway for UDP-N-acetylglucosamine (UDP-GlcNAc). The C-terminal domain catalyzes the transfer of acetyl group from acetyl coenzyme A to glucosamine-1-phosphate (GlcN-1-P) to produce N-acetylglucosamine-1-phosphate (GlcNAc-1-P), which is converted into UDP-GlcNAc by the transfer of uridine 5-monophosphate (from uridine 5-triphosphate), a reaction catalyzed by the N-terminal domain.
  Evidence for the pathway: by sequence model

Sub-pathway: UDP-N-acetyl-alpha-D-glucosamine from N-acetyl-alpha-D-glucosamine 1-phosphate
Step 1 of 1: Bifunctional protein GlmU, gene glmU (Pcar_2934), UniProt Q3A0D8, EC 2.7.7.23, 2.3.1.157
  alpha-D-glucosamine 1-phosphate + acetyl-CoA = N-acetyl-alpha-D-glucosamine 1-phosphate + CoA + H(+) [RHEA:13725]
  N-acetyl-alpha-D-glucosamine 1-phosphate + UTP + H(+) = UDP-N-acetyl-alpha-D-glucosamine + diphosphate [RHEA:13509]
  Cofactors: Mg(2+)
  Location: Cytoplasm
  Function: Catalyzes the last two sequential reactions in the de novo biosynthetic pathway for UDP-N-acetylglucosamine (UDP-GlcNAc). The C-terminal domain catalyzes the transfer of acetyl group from acetyl coenzyme A to glucosamine-1-phosphate (GlcN-1-P) to produce N-acetylglucosamine-1-phosphate (GlcNAc-1-P), which is converted into UDP-GlcNAc by the transfer of uridine 5-monophosphate (from uridine 5-triphosphate), a reaction catalyzed by the N-terminal domain.
  Evidence for the pathway: by sequence model
